The role of YjeK and PoxA in the modification of EF-P
Elongation factor P mediates a novel post-transcriptional regulatory pathway critical for bacterial virulence. S Betty Zou, et al. Virulence. 2011 Mar-Apr;2(2):147-151. PMC3265757, F1

The role of YjeK and PoxA in the modification of EF-P. (A) A model for the post-translational modification of the conserved lysyl 34 residue of EF-P by the PoxA and YjeK enzymes. As shown the YjeK enzyme converts L-lysine to (R)-β-lysine, which is subsequently ligated onto EF-P to generate the lysyl-β-lysine modification, although the order of these two enzymes in this pathway could be reversed. The modified elongation factor subsequently interacts with the ribosome and the initiator tRNA to facilitate the formation of the first peptide bond of specific transcripts. The mechanism underlying why only certain transcripts are regulated by EF-P remains unclear. (B) The three dimensional structures of tRNA (left, PDB 1EHZ) and EF-P (right, PDB 1UEB) reveal their similar overall structure. The sites of their modification by LysRS or by the aaRS paralog, PoxA, are indicated with arrows.
